abcg1 (ZFIN:ZDB-GENE-070424-84)
GO-CAM causal activity model. Organism: Danio rerio.

Annotated activities:
- abcg1 acts causally upstream of or within sprouting angiogenesis [PMID 23719382]
- abcg1 acts causally upstream of or within regulation of cholesterol efflux [PMID 23719382]